3-hydroxybutyrate dehydrogenase

Organism: Danio rerio

Subunits:
Zgc:163053 protein (bdh1, UniProt A3KP84)
3-hydroxybutyrate dehydrogenase type 2 (bdh2, UniProt Q561X9), EC 1.1.1.-, 1.1.1.30. Dehydrogenase that mediates the formation of 2,5-dihydroxybenzoic acid (2,5-DHBA), a siderophore that shares structural similarities with bacterial enterobactin and associates with lcn2 (By similarity). It thereby plays a key role in iron assimilation and homeostasis (PubMed:20550936). Also acts as a 3-hydroxybutyrate dehydrogenase (By similarity).

Reactions catalysed:
Acetoacetic acid + NADH + Hydrogen Ion <=> (R)-3-Hydroxybutyric acid + NAD